# Gamma-aminobutyric acid receptor subunit beta-3 (gene GABRB3, UniProt P28472, HMDBP08206, locus 15q11.2-q12); also called GABA(A) receptor subunit beta-3

Organism: Homo sapiens
Location: Cell membrane; Multi-pass membrane protein; Multi-pass membrane protein; Cell junction; synapse; postsynaptic cell membrane
General function: Involved in ion transport
Specific function: GABA, the major inhibitory neurotransmitter in the vertebrate brain, mediates neuronal inhibition by binding to the GABA/benzodiazepine receptor and opening an integral chloride channel
Domains: Neur_chan_LBD (PF02931), Neur_chan_memb (PF02932)

## Associated metabolites
Chloride ion; gamma-Aminobutyric acid; Lorazepam (PMID 20138190, 11752090, 18384456); Ethchlorvynol (PMID 17139284, 17016423); Temazepam (PMID 18384456, 20138190); Clobazam (PMID 11752090, 18384456); Alpha-hydroxyalprazolam (PMID 18384456); Chlordiazepoxide (PMID 11752090, 18384456); Adinazolam (PMID 6320036, 6148400); Piperazine (PMID 17139284, 17016423, 11156579, 10592235); Clorazepate (PMID 11752090, 18384456); Midazolam (PMID 11752090, 18384456); Flurazepam (PMID 11752090, 18384456); Halazepam (PMID 6738302, 2867566); 4-Hydroxypropofol (PMID 16402123); Oxazepam (PMID 11752090, 18384456); Triazolam (PMID 11752090, 18384456); Clonazepam (PMID 11752090, 18384456); Estazolam (PMID 639854, 2889803); Bromazepam (PMID 18384456); Clotiazepam (PMID 18855614); Fludiazepam (PMID 2857046); Prazepam (PMID 7773620); Quazepam (PMID 3017690, 2892106); Cinolazepam (PMID 7849137); Nitrazepam (PMID 11752090, 18384456); Fospropofol (PMID 16402123); Ethanol (PMID 17591544, 12921221); Benzamidine

## Gene Ontology
Component: cell part; postsynaptic membrane; membrane; membrane part; intrinsic to membrane; integral to membrane
Function: molecular transducer activity; gaba-a receptor activity; gaba receptor activity; extracellular ligand-gated ion channel activity; ligand-gated ion channel activity; ion channel activity; ion transmembrane transporter activity; substrate-specific transmembrane transporter activity; transmembrane transporter activity; transmembrane receptor activity; receptor activity; transporter activity; signal transducer activity
Process: ion transport; transport; establishment of localization

## References
PMID 15489334, PMID 1664410, PMID 8382702, PMID 1714232, PMID 12189488, PMID 18514161